Reaction: Ubiquitin fused C-terminal to tryptophan + H2O = L-tryptophan + Ubiquitin
Not balanced or not checked.
Compounds:
- Ubiquitin fused C-terminal to tryptophan (MNXM169360; sabiorkM:28605)
- H2O (WATER; mnx:WATER), H2O, charge 0, SMILES [H]O[H]
- L-tryptophan (MNXM741553; chebi:57912), C11H12N2O2, charge 0, SMILES [NH3+][C@@H](CC1=CNC2=C1C=CC=C2)C(=O)[O-]
- Ubiquitin (MNXM906; keggC:C00496)

The same reaction in each source database:
- SABIO-RK: H2O + Ubiquitin fused C-terminal to tryptophan = Ubiquitin + Tryptophan

Names: ubiquitinyl hydrolase 1
EC numbers: 3.4.19.12 (ubiquitinyl hydrolase 1)
Source identifiers: SABIO-RK 13251
MetaNetX MNXR131883
